Pathway figure: The activation of the Toll-like receptor signaling pathway
Paper: Role of the Innate Immunity Signaling Pathway in the Pathogenesis of Sjögren’s Syndrome. Toshimasa Shimizu, et al. Int J Mol Sci. 2021 Mar;22(6):3090. PMC8002742, F1
Text mining of the figure suggests these Homo sapiens genes: TLR1, TLR2, TLR6, TLR4, TLR5, MYD88, TIRAP, TLR8, TLR7, TLR9, TLR3, IRF3, IRF7
Text mining of the figure suggests these Mus musculus genes: Tlr1, Tlr2, Tlr6, Tlr5, Myd88, Tirap, Tlr8, Tlr7, Tlr9, Tlr3, Apk, Irf3, Irf7

Caption: Schematic overview of the activation of the Toll-like receptor signaling pathway. Toll-like receptors (TLRs) are the pattern-recognition receptors, which recognize different pathogen- or danger-associated molecular patterns. TLR1, TLR2, TLR4, TLR5, and TLR6, which are involved in the recognition of proteins and fats, are mainly localized on the cell surface, whereas TLR3, TLR7, TLR8, and TLR9, which are involved in the recognition of nucleic acids, are mainly localized within the cells in the endosomes and endoplasmic reticulum. The TLR recognition of their ligands leads to the production of inflammatory cytokines and type I interferon via downstream molecules. Abbreviations: AP-1: activator protein 1; IRF: interferon regulatory factor; LPS: lipopolysaccharide; MAPK: mitogen-activated protein kinase; MyD88: myeloid differentiation primary response 88; NF-κB: nuclear factor kappa B; TIRAP: toll/interleukin-1 receptor domain-containing adapter protein; TLR: Toll-like receptor; TRAM: TRIF-related adaptor molecule; TRIF: TIRAP inducing interferon β.
